A compound

Properties:
- Formula: C34H24O22
- Exact mass: 784.0759
- Mol weight: 784.54

Classification:
- Phytochemical compounds > Others > Tannins and galloyl derivatives > Ellagitannins

The compound described above: Pedunculagin
KEGG compound C10236

Cross-references:
- CAS: 7045-42-3
- PubChem: 12422
- ChEBI: 7948
- KNApSAcK: C00002932
- J-GLOBAL: J339.289I
